L-histidine biosynthesis in Paraburkholderia phytofirmans (strain DSM 17436 / LMG 22146 / PsJN) (Burkholderia phytofirmans)

Class: Amino-acid biosynthesis

Sub-pathway: L-histidine from 5-phospho-alpha-D-ribose 1-diphosphate
Step 1 of 9: ATP phosphoribosyltransferase regulatory subunit, gene hisZ (Bphyt_2531), UniProt B2SXS0
  Location: Cytoplasm
  Function: Required for the first step of histidine biosynthesis. May allow the feedback regulation of ATP phosphoribosyltransferase activity by histidine.
  Evidence for the pathway: by sequence model
Step 4 of 9: 1-(5-phosphoribosyl)-5-[(5-phosphoribosylamino)methylideneamino] imidazole-4-carboxamide isomerase, gene hisA (Bphyt_3555), UniProt B2SZ60, EC 5.3.1.16
  1-(5-phospho-beta-D-ribosyl)-5-[(5-phospho-beta-D-ribosylamino)methylideneamino]imidazole-4-carboxamide = 5-[(5-phospho-1-deoxy-D-ribulos-1-ylimino)methylamino]-1-(5-phospho-beta-D-ribosyl)imidazole-4-carboxamide [RHEA:15469]
  Location: Cytoplasm
  Evidence for the pathway: by sequence model
Step 5 of 9: Imidazole glycerol phosphate synthase subunit HisF, gene hisF (Bphyt_3554), UniProt B2SZ59, EC 4.3.2.10
  5-[(5-phospho-1-deoxy-D-ribulos-1-ylimino)methylamino]-1-(5-phospho-beta-D-ribosyl)imidazole-4-carboxamide + L-glutamine = D-erythro-1-(imidazol-4-yl)glycerol 3-phosphate + 5-amino-1-(5-phospho-beta-D-ribosyl)imidazole-4-carboxamide + L-glutamate + H(+) [RHEA:24793]
  Location: Cytoplasm
  Function: IGPS catalyzes the conversion of PRFAR and glutamine to IGP, AICAR and glutamate. The HisF subunit catalyzes the cyclization activity that produces IGP and AICAR from PRFAR using the ammonia provided by the HisH subunit.
  Evidence for the pathway: by sequence model
Step 6 of 9: Imidazoleglycerol-phosphate dehydratase, gene hisB (Bphyt_3558), UniProt B2SZ63, EC 4.2.1.19
  D-erythro-1-(imidazol-4-yl)glycerol 3-phosphate = 3-(imidazol-4-yl)-2-oxopropyl phosphate + H2O [RHEA:11040]
  Location: Cytoplasm
  Evidence for the pathway: by sequence model
